Enzyme: TSSK2
Species: Mus musculus
Database: iPTMnet
Note: the organism is that of the substrates

Substrates (phosphorylation sites) (1):
- Tsks (testis-specific serine kinase substrate): S281 (UniProt); PMID 18533145
